Kinetic measurements of one enzymatic reaction (part 1 of 2)
Aeromonas hydrophila: beta-lactamase (EC 3.5.2.6), Q6X1Y9. Source: An overview of the kinetic parameters of class B beta-lactamases (PMID 8471035).
  H2O + Nitrocefin => Substituted beta-amino acid; rate law Michaelis-Menten; recombinant; pH 7, 30 °C; kcat/Km(Nitrocefin) 310 M^-1 s^-1, Km(Nitrocefin) 0.0001 ± 8e-06 M, kcat 0.31 s^-1
Bacillus cereus: beta-lactamase (EC 3.5.2.6).
  Nitrocefin + H2O => Substituted beta-amino acid; rate law Michaelis-Menten; recombinant; pH 7, 20 °C; kcat 49.2 ± 1.27 s^-1, kcat/Km(Nitrocefin) 5.16e+05 ± 5.17e+04 M^-1 s^-1, Km(Nitrocefin) 9.54e-05 ± 7.1e-06 M
Bacillus cereus: beta-lactamase (EC 3.5.2.6), blaY (P00809). Source: Site-directed mutagenesis of beta-lactamase I. Single and double mutants of Glu-166 and Lys-73 (PMID 1980064).
  Nitrocefin + H2O => Substituted beta-amino acid
  H2O + Nitrocefin => Substituted beta-amino acid
  Nitrocefin + H2O => Substituted beta-amino acid; rate law Michaelis-Menten; recombinant; pH 7, 20 °C; kcat 34 s^-1, kcat/Km(Nitrocefin) 6.18e+05 M^-1 s^-1, Km(Nitrocefin) 5.5e-05 M
Bacillus cereus: beta-lactamase (EC 3.5.2.6), blm (P04190). Source: Mutational analysis of the two zinc-binding sites of the Bacillus cereus 569/H/9 metallo-beta-lactamase (PMID 11964169).
  H2O + Nitrocefin => Substituted beta-amino acid; cofactor Zn2+; rate law Michaelis-Menten; recombinant; pH 7.5, 30 °C; kcat/Km(Nitrocefin) 4.9e+06 M^-1 s^-1, concentration(Zn2+) 4e-07 M, Km(Nitrocefin) 9e-06 M, kcat 43 s^-1
  H2O + Nitrocefin => Substituted beta-amino acid; cofactor Zn2+
  Nitrocefin + H2O => Substituted beta-amino acid; cofactor Zn2+
Bacillus cereus: beta-lactamase (EC 3.5.2.6), blm (P04190). Source: Analysis of the importance of the metallo-beta-lactamase active site loop in substrate binding and catalysis (PMID 12725860).
  H2O + Nitrocefin => Substituted beta-amino acid; rate law Michaelis-Menten; recombinant; pH 7.5, 30 °C; rate const. 1e+08 M^-1 s^-1, rate const. 23 s^-1, kcat/Km(Nitrocefin) 2.7e+06 M^-1 s^-1, Km(Nitrocefin) 1e-05 ± 2e-06 M, kcat 27 ± 7 s^-1, rate const. 920 s^-1, rate const. 1100 s^-1
  H2O + Nitrocefin => Substituted beta-amino acid
  H2O + Nitrocefin => Substituted beta-amino acid; inhibited by Thiomandelic acid
  Nitrocefin + H2O => Substituted beta-amino acid; inhibited by Thiomandelic acid
  Nitrocefin + H2O => Substituted beta-amino acid
  H2O + Nitrocefin => Substituted beta-amino acid; rate law Product inhibition; recombinant; pH 7.5, 30 °C; Ki(Substituted beta-amino acid) 0.00078 ± 0.00021 M
  H2O + Nitrocefin => Substituted beta-amino acid; inhibited by Thiomandelic acid; rate law Competitive inhibition; recombinant; pH 7.5, 30 °C; Ki(Thiomandelic acid) 1.2e-07 ± 2e-08 M
Bacillus cereus: beta-lactamase (EC 3.5.2.6), blm (P04190). Source: Asp-120 locates Zn2 for optimal metallo-beta-lactamase activity (PMID 17426028).
  H2O + Nitrocefin => Substituted beta-amino acid; rate law Michaelis-Menten; recombinant; pH 7.5, 30 °C; kcat/Km(Nitrocefin) 1.4e+06 M^-1 s^-1, kcat 7.9 s^-1, Km(Nitrocefin) 5.7e-06 M
  Nitrocefin + H2O => Substituted beta-amino acid; rate law Michaelis-Menten; recombinant; pH 7.1, 30 °C; kcat 1.41 s^-1
  H2O + Nitrocefin => Substituted beta-amino acid
  Nitrocefin + H2O => Substituted beta-amino acid
Bacillus cereus: beta-lactamase (EC 3.5.2.6), P14488. Source: An overview of the kinetic parameters of class B beta-lactamases (PMID 8471035).
  Nitrocefin + H2O => Substituted beta-amino acid; rate law Michaelis-Menten; pH 6, 30 °C; kcat/Km(Nitrocefin) 6.4e+05 M^-1 s^-1, Km(Nitrocefin) 7e-05 ± 5e-06 M, kcat 45 s^-1
Bacillus licheniformis: beta-lactamase (EC 3.5.2.6).
  H2O + Nitrocefin => Substituted beta-amino acid; rate law Michaelis-Menten; recombinant; pH 7, 30 °C; kcat/Km(Nitrocefin) 2.64e+07 M^-1 s^-1, kcat 1088 s^-1, concentration(KCl) 0.15 M, Km(Nitrocefin) 4.1e-05 M
Bacteroides fragilis: beta-lactamase (EC 3.5.2.6), ccrA (P25910). Source: Kinetic properties and metal content of the metallo-beta-lactamase CcrA harboring selective amino acid substitutions (PMID 10336469).
  Nitrocefin + H2O => Substituted beta-amino acid; inhibited by Tazobactam
  H2O + Nitrocefin => Substituted beta-amino acid; inhibited by Tazobactam
  Nitrocefin + H2O => Substituted beta-amino acid; inhibited by BRL42715
  H2O + Nitrocefin => Substituted beta-amino acid; inhibited by BRL42715
  H2O + Nitrocefin => Substituted beta-amino acid; inhibited by 1,10-Phenanthroline
  Nitrocefin + H2O => Substituted beta-amino acid; inhibited by 1,10-Phenanthroline
Bacteroides fragilis: beta-lactamase (EC 3.5.2.6), ccrA (P25910). Source: Biochemical characterization of the metallo-beta-lactamase CcrA from Bacteroides fragilis TAL3636 (PMID 1510410).
  Nitrocefin + H2O => Substituted beta-amino acid; rate law Michaelis-Menten; recombinant; pH 7.2, 25 °C; Km(Nitrocefin) 1.6e-05 M, kcat 200 s^-1
  H2O + Nitrocefin => Substituted beta-amino acid; inhibited by p-Chloromercuribenzoate
  H2O + Nitrocefin => Substituted beta-amino acid; inhibited by 1,10-Phenanthroline
  Nitrocefin + H2O => Substituted beta-amino acid; inhibited by Ethylenediaminetetraacetic acid
  H2O + Nitrocefin => Substituted beta-amino acid; inhibited by Tazobactam
Bacteroides fragilis: beta-lactamase (EC 3.5.2.6), ccrA (P25910). Source: High-yield expression, purification, and characterization of active, soluble Bacteroides fragilis metallo-beta-lactamase, CcrA (PMID 9126607).
  H2O + Nitrocefin => Substituted beta-amino acid; rate law Michaelis-Menten; recombinant; pH 7, 25 °C; kcat 200 s^-1, Km(Nitrocefin) 2.6e-05 M, concentration(unknown compound) 1.2e-09 M
  Nitrocefin + H2O => Substituted beta-amino acid; inhibited by 1,10-Phenanthroline; rate law Competitive inhibition; recombinant; pH 7, 25 °C; concentration(unknown compound) 1.2e-09 M, kcat 200 s^-1, IC50(1,10-Phenanthroline) 1.7e-05 M, Km(Nitrocefin) 2.6e-05 M, Ki(1,10-Phenanthroline) 8e-06 M, concentration(Nitrocefin) 4e-06 to 0.000145 M
  H2O + Nitrocefin => Substituted beta-amino acid; inhibited by Ethylenediaminetetraacetic acid; rate law Competitive inhibition; recombinant; pH 7, 25 °C; concentration(Nitrocefin) 4e-06 to 0.000145 M, Km(Nitrocefin) 2.6e-05 M, concentration(unknown compound) 1.2e-09 M, IC50(Ethylenediaminetetraacetic acid) 0.0003 M, Ki(Ethylenediaminetetraacetic acid) 0.00016 M, kcat 200 s^-1
  Nitrocefin + H2O => Substituted beta-amino acid; inhibited by Tazobactam; rate law Competitive inhibition; recombinant; pH 7, 25 °C; concentration(Nitrocefin) 4e-06 to 0.000145 M, Km(Nitrocefin) 2.6e-05 M, kcat 200 s^-1, IC50(Tazobactam) 0.00098 M, Ki(Tazobactam) 0.0005 M, concentration(unknown compound) 1.2e-09 M
Burkholderia pseudomallei: beta-lactamase (EC 3.5.2.6), oxa-57 (Q6ZZZ2). Source: Functional characterization of OXA-57, a class D beta-lactamase from Burkholderia pseudomallei (PMID 15793160).
  Nitrocefin + H2O => Substituted beta-amino acid; recombinant; Km(Nitrocefin) 1.79e-05 ± 2.1e-06 M, kcat 63 ± 7.5 s^-1, kcat/Km(Nitrocefin) 3.51e+06 M^-1 s^-1
  Nitrocefin + H2O => Substituted beta-amino acid
  H2O + Nitrocefin => Substituted beta-amino acid; inhibited by Clavulanic acid; rate law Competitive inhibition; recombinant; Ki(Clavulanic acid) 3.4e-06 M
  Nitrocefin + H2O => Substituted beta-amino acid; inhibited by Clavulanic acid
Citrobacter freundii: beta-lactamase (EC 3.5.2.6).
  Nitrocefin + H2O => Substituted beta-amino acid; pH 8.2; kcat/Km(Nitrocefin) 2.8e-05 ± 1e-06 M^-1 s^-1, concentration(Nitrocefin) 5e-05 to 0.0001 M, concentration(unknown compound) 1e-05 to 4e-05 mg/ml, Km(Nitrocefin) 1.2e-05 ± 1e-06 M, kcat 330 ± 20 s^-1
  H2O + Nitrocefin => Substituted beta-amino acid; pH 8.2; kcat 490 ± 90 s^-1, concentration(unknown compound) 5e-05 to 0.0001 mg/ml, concentration(Nitrocefin) 0.0001 to 0.0002 M, Km(Nitrocefin) 0.0005 ± 0.0001 M, kcat/Km(Nitrocefin) 1e-06 ± 2e-07 M^-1 s^-1
Enterobacter aerogenes: beta-lactamase (EC 3.5.2.6), bla (P0A3M4). Source: Partial characterization of Nocardia farcinica beta-lactamases (PMID 8239595).
  H2O + Nitrocefin => Substituted beta-amino acid; inhibited by Clavulanic acid
  H2O + Nitrocefin => Substituted beta-amino acid; inhibited by Sulbactam
  H2O + Nitrocefin => Substituted beta-amino acid; inhibited by Tazobactam
  Nitrocefin + H2O => Substituted beta-amino acid; inhibited by Cloxacillin
  Nitrocefin + H2O => Substituted beta-amino acid; inhibited by Imipenem
Enterobacter cloacae: beta-lactamase (EC 3.5.2.6).
  Nitrocefin + H2O => Substituted beta-amino acid; pH 8.2; concentration(Nitrocefin) 5e-05 to 0.0001 M, Km(Nitrocefin) 2.5e-05 ± 1e-06 M, concentration(unknown compound) 2e-05 to 6e-05 mg/ml, kcat/Km(Nitrocefin) 3.1e-05 ± 2e-06 M^-1 s^-1, kcat 780 ± 30 s^-1
  Nitrocefin + H2O => Substituted beta-amino acid; pH 8.2; concentration(Nitrocefin) 5e-05 to 0.0001 M, concentration(unknown compound) 2e-05 to 6e-05 mg/ml, kcat/Km(Nitrocefin) 3.4e-05 ± 2e-06 M^-1 s^-1, kcat 780 ± 30 s^-1, Km(Nitrocefin) 2.3e-05 ± 2e-06 M
Escherichia coli: Acting on peptide bonds (peptide hydrolases) (EC 3.4), ampH (P0AD70). Source: AmpH, a bifunctional DD-endopeptidase and DD-carboxypeptidase of Escherichia coli (PMID 22001512).
  H2O + Nitrocefin => Substituted beta-amino acid
Escherichia coli: beta-lactamase (EC 3.5.2.6).
  H2O + Nitrocefin => Substituted beta-amino acid; recombinant; pH 7, 24 °C; Km(Nitrocefin) 0.00011 M, kcat 900 s^-1
  H2O + Nitrocefin => Substituted beta-amino acid; rate law Competitive inhibition; recombinant; pH 7, 24 °C; Ki(Borate) 0.001 M, concentration(Borate) 0.00025 to 0.01 M
Escherichia coli: beta-lactamase (EC 3.5.2.6). Source: Functionally accepted insertions of proteins within protein domains (PMID 10747943).
  H2O + Nitrocefin => Substituted beta-amino acid; recombinant; 22 °C; kcat 758 s^-1
  Nitrocefin + H2O => Substituted beta-amino acid
  H2O + Nitrocefin => Substituted beta-amino acid
Escherichia coli: beta-lactamase (EC 3.5.2.6). Source: Kinetic properties of four plasmid-mediated AmpC beta-lactamases (PMID 16189104).
  Nitrocefin + H2O => Substituted beta-amino acid; rate law Michaelis-Menten; recombinant; pH 7, 30 °C; kcat 400 ± 80 s^-1, kcat/Km(Nitrocefin) 1.8e+07 ± 2e+06 M^-1 s^-1, Km(Nitrocefin) 2.2e-05 ± 2e-06 M
  H2O + Nitrocefin => Substituted beta-amino acid; rate law Michaelis-Menten; recombinant; pH 7, 30 °C; kcat 765 ± 15 s^-1, kcat/Km(Nitrocefin) 9.5e+07 ± 5e+06 M^-1 s^-1, Km(Nitrocefin) 8e-06 ± 8e-07 M
  H2O + Nitrocefin => Substituted beta-amino acid; rate law Michaelis-Menten; recombinant; pH 7, 30 °C; kcat 765 ± 15 s^-1, Km(Nitrocefin) 8e-06 ± 8e-07 M, kcat/Km(Nitrocefin) 9.5e+07 ± 5e+06 M^-1 s^-1
  H2O + Nitrocefin => Substituted beta-amino acid; rate law Substrate inhibition; recombinant; pH 7, 30 °C; kcat/Km(Nitrocefin) 1e+07 ± 1e+06 M^-1 s^-1, Km(Nitrocefin) 0.00023 ± 2.7e-05 M, Ki(Nitrocefin) 0.00066 ± 8e-05 M, kcat 2220 ± 150 s^-1
Escherichia coli: beta-lactamase (EC 3.5.2.6). Source: Beta-ketophosphonates as beta-lactamase inhibitors: Intramolecular cooperativity between the hydrophobic subsites of a class D beta-lactamase (PMID 18572409).
  Nitrocefin + H2O => Substituted beta-amino acid; inhibited by Sodium 4-biphenylmethyl 4'-biphenacylphosphonate; rate law Competitive inhibition; pH 7.5, 25 °C; Ki(Sodium 4-biphenylmethyl 4'-biphenacylphosphonate) 0.0002 M, concentration(unknown compound) 5e-09 M, Km(Nitrocefin) 2.26e-05 M, concentration(Nitrocefin) 0 to 8e-05 M, concentration(Sodium 4-biphenylmethyl 4'-biphenacylphosphonate) 0 to 0.001 M
Escherichia coli: beta-lactamase (EC 3.5.2.6), ampC (P00811). Source: AmpH, a bifunctional DD-endopeptidase and DD-carboxypeptidase of Escherichia coli (PMID 22001512).
  H2O + Nitrocefin => Substituted beta-amino acid
Escherichia coli: beta-lactamase (EC 3.5.2.6), ampC (P00811). Source: Catalytic mechanism of active-site serine beta-lactamases: role of the conserved hydroxy group of the Lys-Thr(Ser)-Gly triad (PMID 8042993).
  Nitrocefin + H2O => Substituted beta-amino acid
  H2O + Nitrocefin => Substituted beta-amino acid; rate law Michaelis-Menten; recombinant; kcat/Km(Nitrocefin) 1.29e+06 ± 1e+05 M^-1 s^-1, Km(Nitrocefin) 0.00052 ± 3.5e-05 M, kcat 670 ± 30 s^-1
Escherichia coli: beta-lactamase (EC 3.5.2.6), OXA-1 (P13661). Source: Beta-ketophosphonates as beta-lactamase inhibitors: Intramolecular cooperativity between the hydrophobic subsites of a class D beta-lactamase (PMID 18572409).
  Nitrocefin + H2O => Substituted beta-amino acid; inhibited by Sodium phenyl phenacylphosphonate; rate law Competitive inhibition; pH 7.5, 25 °C; concentration(unknown compound) 2e-08 M, concentration(Nitrocefin) 0 to 2.5e-05 M, Km(Nitrocefin) 7.6e-06 M, Ki(Sodium phenyl phenacylphosphonate) 0.00105 M, concentration(Sodium phenyl phenacylphosphonate) 0 to 0.001 M
  Nitrocefin + H2O => Substituted beta-amino acid; inhibited by Sodium phenyl 4-biphenacylphosphonate; rate law Mixed competitive inhibition; pH 7.5, 25 °C; Ki(Sodium phenyl 4-biphenacylphosphonate) 0.00014 M, concentration(Nitrocefin) 0 to 2.5e-05 M, Ki(Sodium phenyl 4-biphenacylphosphonate) 0.0005 M, Km(Nitrocefin) 7.6e-06 M, concentration(unknown compound) 2e-08 M, concentration(Sodium phenyl 4-biphenacylphosphonate) 0 to 0.001 M
  Nitrocefin + H2O => Substituted beta-amino acid; inhibited by Sodium phenyl pentafluorophenacylphosphonate; rate law Competitive inhibition; pH 7.5, 25 °C; concentration(Sodium phenyl pentafluorophenacylphosphonate) 0 to 0.001 M, concentration(Nitrocefin) 0 to 2.5e-05 M, concentration(unknown compound) 2e-08 M, Ki(Sodium phenyl pentafluorophenacylphosphonate) 0.00038 M, Km(Nitrocefin) 7.6e-06 M
  H2O + Nitrocefin => Substituted beta-amino acid; inhibited by Sodium benzyl phenacylphosphonate; rate law Competitive inhibition; pH 7.5, 25 °C; Km(Nitrocefin) 7.6e-06 M, concentration(unknown compound) 2e-08 M, concentration(Sodium benzyl phenacylphosphonate) 0 to 0.001 M, Ki(Sodium benzyl phenacylphosphonate) 0.00064 M, concentration(Nitrocefin) 0 to 2.5e-05 M
  H2O + Nitrocefin => Substituted beta-amino acid; inhibited by Sodium benzyl 4-biphenacylphosphonate; rate law Competitive inhibition; pH 7.5, 25 °C; concentration(Sodium benzyl 4-biphenacylphosphonate) 0 to 0.001 M, Km(Nitrocefin) 7.6e-06 M, Ki(Sodium benzyl 4-biphenacylphosphonate) 0.00023 M, concentration(Nitrocefin) 0 to 2.5e-05 M, concentration(unknown compound) 2e-08 M
  H2O + Nitrocefin => Substituted beta-amino acid; inhibited by Sodium 4-biphenylmethyl phenacylphosphonate; rate law Competitive inhibition; pH 7.5, 25 °C; Km(Nitrocefin) 7.6e-06 M, Ki(Sodium 4-biphenylmethyl phenacylphosphonate) 0.0002 M, concentration(Nitrocefin) 0 to 2.5e-05 M, concentration(Sodium 4-biphenylmethyl phenacylphosphonate) 0 to 0.001 M, concentration(unknown compound) 2e-08 M
  H2O + Nitrocefin => Substituted beta-amino acid; inhibited by Sodium 4-biphenylmethyl 4'-biphenacylphosphonate; rate law Competitive inhibition; pH 7.5, 25 °C; concentration(Nitrocefin) 0 to 2.5e-05 M, Ki(Sodium 4-biphenylmethyl 4'-biphenacylphosphonate) 6e-06 M, concentration(Sodium 4-biphenylmethyl 4'-biphenacylphosphonate) 0 to 0.001 M, Km(Nitrocefin) 7.6e-06 M, concentration(unknown compound) 2e-08 M
  H2O + Nitrocefin => Substituted beta-amino acid; inhibited by Sodium benzyl 3-(2'-chlorophenyl)-5-methylisoxazole-4-acylphosphonate; rate law Competitive inhibition; pH 7.5, 25 °C; Km(Nitrocefin) 7.6e-06 M, concentration(unknown compound) 2e-08 M, concentration(Sodium benzyl 3-(2'-chlorophenyl)-5-methylisoxazole-4-acylphosphonate) 0 to 0.001 M, concentration(Nitrocefin) 0 to 2.5e-05 M, Ki(Sodium benzyl 3-(2'-chlorophenyl)-5-methylisoxazole-4-acylphosphonate) 0.00043 M
  H2O + Nitrocefin => Substituted beta-amino acid; inhibited by Sodium benzyl 2-benzoxazolone-5-acyl phosphonate; rate law Competitive inhibition; pH 7.5, 25 °C; concentration(unknown compound) 2e-08 M, Km(Nitrocefin) 7.6e-06 M, Ki(Sodium benzyl 2-benzoxazolone-5-acyl phosphonate) 0.00027 M, concentration(Sodium benzyl 2-benzoxazolone-5-acyl phosphonate) 0 to 0.001 M, concentration(Nitrocefin) 0 to 2.5e-05 M
  Nitrocefin + H2O => Substituted beta-amino acid; inhibited by Sodium benzyl 2-(1',3'-benzothiazol-2'-yl)-2-oxo-ethylphosphonate; rate law Competitive inhibition; pH 7.5, 25 °C; concentration(Sodium benzyl 2-(1',3'-benzothiazol-2'-yl)-2-oxo-ethylphosphonate) 0 to 0.001 M, Km(Nitrocefin) 7.6e-06 M, concentration(unknown compound) 2e-08 M, concentration(Nitrocefin) 0 to 2.5e-05 M, Ki(Sodium benzyl 2-(1',3'-benzothiazol-2'-yl)-2-oxo-ethylphosphonate) 0.00017 M
  H2O + Nitrocefin => Substituted beta-amino acid; inhibited by Sodium benzyl 2-hydroxy-2-phenylethylphosphonate; rate law Competitive inhibition; pH 7.5, 25 °C; concentration(Sodium benzyl 2-hydroxy-2-phenylethylphosphonate) 0 to 0.001 M, concentration(Nitrocefin) 0 to 2.5e-05 M, Km(Nitrocefin) 7.6e-06 M, Ki(Sodium benzyl 2-hydroxy-2-phenylethylphosphonate) 0.00044 M, concentration(unknown compound) 2e-08 M
  H2O + Nitrocefin => Substituted beta-amino acid; inhibited by Sodium benzyl 2-hydroxy-2-(4'-biphenyl)ethylphosphonate; rate law Competitive inhibition; pH 7.5, 25 °C; concentration(Sodium benzyl 2-hydroxy-2-(4'-biphenyl)ethylphosphonate) 0 to 0.001 M, concentration(unknown compound) 2e-08 M, Ki(Sodium benzyl 2-hydroxy-2-(4'-biphenyl)ethylphosphonate) 0.0003 M, Km(Nitrocefin) 7.6e-06 M, concentration(Nitrocefin) 0 to 2.5e-05 M
Escherichia coli: beta-lactamase (EC 3.5.2.6), bla (P62593). Source: Beta-ketophosphonates as beta-lactamase inhibitors: Intramolecular cooperativity between the hydrophobic subsites of a class D beta-lactamase (PMID 18572409).
  Nitrocefin + H2O => Substituted beta-amino acid; inhibited by Sodium benzyl 2-benzoxazolone-5-acyl phosphonate; rate law Competitive inhibition; pH 7.5, 25 °C; concentration(Nitrocefin) 0 to 0.0001 M, concentration(unknown compound) 2e-09 M, concentration(Sodium benzyl 2-benzoxazolone-5-acyl phosphonate) 0 to 0.001 M, Ki(Sodium benzyl 2-benzoxazolone-5-acyl phosphonate) 0.0015 M, Km(Nitrocefin) 8.6e-05 M
  Nitrocefin + H2O => Substituted beta-amino acid; inhibited by Sodium benzyl 2-(1',3'-benzothiazol-2'-yl)-2-oxo-ethylphosphonate; rate law Competitive inhibition; pH 7.5, 25 °C; concentration(Nitrocefin) 0 to 0.0001 M, Ki(Sodium benzyl 2-(1',3'-benzothiazol-2'-yl)-2-oxo-ethylphosphonate) 0.0036 M, concentration(Sodium benzyl 2-(1',3'-benzothiazol-2'-yl)-2-oxo-ethylphosphonate) 0 to 0.001 M, Km(Nitrocefin) 8.6e-05 M, concentration(unknown compound) 2e-09 M
Escherichia coli: beta-lactamase (EC 3.5.2.6), bla (P62593). Source: Partial characterization of Nocardia farcinica beta-lactamases (PMID 8239595).
  H2O + Nitrocefin => Substituted beta-amino acid; inhibited by Clavulanic acid; IC50(Clavulanic acid) 1.5e-05 mg/ml, concentration(Nitrocefin) 5e-05 M
  H2O + Nitrocefin => Substituted beta-amino acid; inhibited by BRL42715; concentration(Nitrocefin) 5e-05 M, IC50(BRL 42715) 2.5e-07 mg/ml
  Nitrocefin + H2O => Substituted beta-amino acid; inhibited by Sulbactam; concentration(Nitrocefin) 5e-05 M, IC50(Sulbactam) 0.0005 mg/ml
  Nitrocefin + H2O => Substituted beta-amino acid; inhibited by Tazobactam; concentration(Nitrocefin) 5e-05 M, IC50(Tazobactam) 2e-05 mg/ml
  H2O + Nitrocefin => Substituted beta-amino acid; inhibited by Cloxacillin; IC50(Cloxacillin) 0.04 mg/ml, concentration(Nitrocefin) 5e-05 M
  Nitrocefin + H2O => Substituted beta-amino acid; inhibited by Imipenem; IC50(Imipenem) 0.01 mg/ml, concentration(Nitrocefin) 5e-05 M
Escherichia coli: beta-lactamase (EC 3.5.2.6), glsA1 (P77454). Source: Functional and structural characterization of four glutaminases from Escherichia coli and Bacillus subtilis (PMID 18459799).
  H2O + Nitrocefin => Substituted beta-amino acid
Escherichia coli: beta-lactamase (EC 3.5.2.6), bla (Q47066). Source: Crystal structure of extended-spectrum beta-lactamase Toho-1: insights into the molecular mechanism for catalytic reaction and substrate specificity expansion (PMID 12962487).
  Nitrocefin + H2O => Substituted beta-amino acid; recombinant; pH 7, 30 °C; kcat/Km(Nitrocefin) 2.7e+06 M^-1 s^-1, Km(Nitrocefin) 5.9e-05 M, kcat 160 s^-1
Escherichia coli: beta-lactamase (EC 3.5.2.6), TEM-1 (Q6SJ61). Source: Catalytic mechanism of active-site serine beta-lactamases: role of the conserved hydroxy group of the Lys-Thr(Ser)-Gly triad (PMID 8042993).
  H2O + Nitrocefin => Substituted beta-amino acid; rate law Michaelis-Menten; recombinant; Km(Nitrocefin) 4.6e-05 ± 1e-05 M, kcat/Km(Nitrocefin) 1.848e+07 ± 4.66e+06 M^-1 s^-1, kcat 850 ± 70 s^-1
  H2O + Nitrocefin => Substituted beta-amino acid
Escherichia coli: beta-lactamase (EC 3.5.2.6), blaCTX-M-14 (Q9L5C7). Source: Biochemical characterisation of the CTX-M-14 beta-lactamase (PMID 17207608).
  Nitrocefin + H2O => Substituted beta-amino acid; rate law Michaelis-Menten; recombinant; pH 7, 30 °C; kcat 360 ± 30 s^-1, Km(Nitrocefin) 2.5e-05 ± 2e-06 M, kcat/Km(Nitrocefin) 1.4e+06 ± 1e+04 M^-1 s^-1
  Nitrocefin + H2O => Substituted beta-amino acid; inhibited by Ceftazidime; rate law Competitive inhibition; recombinant; pH 7, 25 °C; Ki(Ceftazidime) 0.013 ± 0.0016 M, Km(Nitrocefin) 2.5e-05 ± 2e-06 M, concentration(unknown compound) 1e-05 M, concentration(Ceftazidime) 1e-05 to 0.001 M, kcat 360 ± 30 s^-1, concentration(Nitrocefin) 0.0001 M
  Nitrocefin + H2O => Substituted beta-amino acid; inhibited by Aztreonam; rate law Competitive inhibition; recombinant; pH 7, 25 °C; concentration(unknown compound) 1e-05 M, Ki(Aztreonam) 4.1e-05 ± 3e-06 M, kcat 360 ± 30 s^-1, Km(Nitrocefin) 2.5e-05 ± 2e-06 M, concentration(Nitrocefin) 0.0001 M, concentration(Aztreonam) 1e-05 to 0.001 M
  Nitrocefin + H2O => Substituted beta-amino acid; inhibited by Clavulanic acid; rate law Competitive inhibition; recombinant; pH 7, 25 °C; kcat 360 ± 30 s^-1, concentration(Clavulanic acid) 1e-05 to 0.001 M, Ki(Clavulanic acid) 1e-07 ± 4e-09 M, Km(Nitrocefin) 2.5e-05 ± 2e-06 M, rate const. 0.03 ± 0.001 s^-1, concentration(Nitrocefin) 0.0001 M, concentration(unknown compound) 1e-05 M
Fluoribacter gormanii: beta-lactamase (EC 3.5.2.6), blaFEZ-1 (Q9K578). Source: Probing the specificity of the subclass B3 FEZ-1 metallo-beta-lactamase by site-directed mutagenesis (PMID 15159411).
  H2O + Nitrocefin => Substituted beta-amino acid; cofactor Zn2+; rate law Michaelis-Menten; recombinant; pH 6, 30 °C; concentration(Zn2+) 4e-07 M, Km(Nitrocefin) 9e-05 M, kcat/Km(Nitrocefin) 9e+05 M^-1 s^-1, kcat 100 s^-1
  Nitrocefin + H2O => Substituted beta-amino acid; cofactor Zn2+
  H2O + Nitrocefin => Substituted beta-amino acid; cofactor Zn2+
  H2O + Nitrocefin => Substituted beta-amino acid; cofactor Zn2+; rate law Michaelis-Menten; recombinant; pH 6, 30 °C; concentration(Zn2+) 0.0001 M, kcat/Km(Nitrocefin) 3.2e+06 M^-1 s^-1, Km(Nitrocefin) 0.00019 M, kcat 600 s^-1
Haemophilus ducreyi: beta-lactamase (EC 3.5.2.6). Source: Purification and characterization of a beta-lactamase from Haemophilus ducreyi in Escherichia coli (PMID 11570857).
  H2O + Nitrocefin => Substituted beta-amino acid; rate law Michaelis-Menten; recombinant; pH 7, 37 °C; kcat/Km(Nitrocefin) 1.5e+07 M^-1 s^-1, Km(Nitrocefin) 5e-05 M, kcat 760 s^-1
Klebsiella pneumoniae: beta-lactamase (EC 3.5.2.6).
  Nitrocefin + H2O => Substituted beta-amino acid; rate law Michaelis-Menten; recombinant; pH 7, 25 °C; Km(Nitrocefin) 0.000638 M
  Nitrocefin + H2O => Substituted beta-amino acid; rate law Michaelis-Menten; recombinant; pH 7.4, 25 °C; kcat/Km(Nitrocefin) 1.4e+07 ± 2.5e+06 M^-1 s^-1, concentration(unknown compound) 7e-09 M, Km(Nitrocefin) 2.1e-05 ± 3e-06 M, kcat 290 ± 32 s^-1
  H2O + Nitrocefin => Substituted beta-amino acid; rate law Inhibition; recombinant; pH 7.4, 25 °C; concentration(Nitrocefin) 2.1e-05 M, kcat 2.4 ± 0.4 s^-1, concentration(unknown compound) 7e-09 M, unknown 60 ± 10, Ki(Clavulanic acid) 1e-06 ± 4e-08 M, kinact 0.04 ± 0.002 s^-1, unknown(Clavulanic acid) 4e+04 ± 3000 M^-1 s^-1
  Nitrocefin + H2O => Substituted beta-amino acid; rate law Inhibition; recombinant; pH 7.4, 25 °C; concentration(Nitrocefin) 2.1e-05 M, concentration(unknown compound) 7e-09 M, Ki(N-2-Thiophen-2-yl-acetamide boronic acid) 3e-05 ± 1e-06 M
  Nitrocefin + H2O => Substituted beta-amino acid; rate law Inhibition; recombinant; pH 7.4, 25 °C; concentration(unknown compound) 7e-09 M, Ki(3-{(R)-(Dihydroxyboryl)[(2-thienylacetyl)amino]methyl}benzoic acid) 3.9e-06 ± 3e-07 M, concentration(Nitrocefin) 2.1e-05 M
  H2O + Nitrocefin => Substituted beta-amino acid; rate law Michaelis-Menten; recombinant; pH 7.4, 25 °C; concentration(unknown compound) 1.2e-09 M, kcat/Km(Nitrocefin) 9e+06 M^-1 s^-1, kcat 115 s^-1, Km(Nitrocefin) 1.1e-05 M
  H2O + Nitrocefin => Substituted beta-amino acid; rate law Inhibition; recombinant; pH 7.4, 25 °C; concentration(Nitrocefin) 0.0001 M, Ki(Clavulanic acid) 4e-07 M, concentration(unknown compound) 1e-09 M
  Nitrocefin + H2O => Substituted beta-amino acid; rate law Inhibition; recombinant; pH 7.4, 25 °C; Ki(Sulbactam) 1.7e-05 M, concentration(unknown compound) 1e-09 M, concentration(Nitrocefin) 0.0001 M
  H2O + Nitrocefin => Substituted beta-amino acid; rate law Inhibition; recombinant; pH 7.4, 25 °C; Ki(Tazobactam) 3e-07 M, concentration(Nitrocefin) 0.0001 M, concentration(unknown compound) 1e-09 M
  Nitrocefin + H2O => Substituted beta-amino acid; rate law Michaelis-Menten; recombinant; pH 7, 30 °C; Km(Nitrocefin) 1.272e-05 ± 2.4e-06 M, kcat/Km(Nitrocefin) 1.04e+05 ± 4.751e+05 M^-1 s^-1, kcat 1.332 ± 1.4 s^-1

Reaction: H2O + Nitrocefin <-> Substituted beta-amino acid (SABIO-RK)